Estradiol Reduces Ferrous Citrate Complex-Induced NOS2 Up-Regulation in Cerebral Endothelial Cells by Interfering the Nuclear Factor Kappa B Transactivation through an Estrogen Receptor B–Mediated Pathway
Estradiol Reduces Ferrous Citrate Complex-Induced NOS2 Up-Regulation in Cerebral Endothelial Cells by Interfering the Nuclear Factor Kappa B Transactivation through an Estrogen Receptor β–Mediated Pathway. Li-Ching Chen, et al. PLoS One. 2013;8(12):e84320. PMC3871628, F6

E2 suppressed the NFκB-induced increases of NOS2 through (1) maintenance of steady level of inhibitor IκBα in the cytoplasm; (2) prevention of cytosolic NFκB from translocation into the nucleus; and (3) interference of NFκB binding onto the NOS2 promoter DNA by physical association of ERβ with NFκB.

Candidate Homo sapiens genes, from OCR of the figure and alias matching: REL, NFKBIA, NFKB1, NFKB2, RELB, RELA
